Nudt9 (MGI:MGI:1921417)
GO-CAM causal activity model. Organism: Mus musculus.

Annotated activities:
- Nudt9 has ADP-ribose diphosphatase activity [direct assay: PMID 11825615]
- Nudt9 acts causally upstream of or within ADP catabolic process [direct assay: PMID 11825615]
Other statements:
- Nudt9 (located in mitochondrion (part of brain)) [high throughput direct assay: PMID 14651853]
- Nudt9 (located in mitochondrion (part of liver)) [high throughput direct assay: PMID 14651853]
- Nudt9 (located in mitochondrion (part of metanephros)) [high throughput direct assay: PMID 14651853]
- Nudt9 (located in mitochondrion) [author statement supported by traceable reference: PMID 11825615]